Relations of Homo sapiens GBX1 in Comparative Toxicogenomics Database, through Pathway Commons

GBX1 is affected by N(alpha)-methyl-L-tryptophan [PMID 31054353]; S-(1,2-dichlorovinyl)-L-cysteine [PMID 35811015]; aflatoxin B1 [PMID 27153756]; aristolochic acid A [PMID 33212167]; benzo[a]pyrene [PMID 27901495]; bisphenol A [PMID 31601247]; lipopolysaccharide [PMID 35811015]; triclosan [PMID 30510588]; valproic acid [PMID 29154799].